OXTR: pathway-derived functional interactions
Reactome functional interaction network. Organism: Homo sapiens.

OXTR is acted on by [catalysis, shared input] CYSLTR1, CYSLTR2.
OXTR is acted on by [expression control] JUN.
OXTR is functionally linked, without direction, to [same complex, shared input] GNA11, GNA14, GNA15, GNAQ, GNB1, GNG2, OXT.